Pathway figure: The pathway of chlorophyll biosynthesis
Paper: Interorganellar crosstalk: new perspectives on signaling from the chloroplast to the nucleus. Emma C Brown, et al. Genome Biol. 2001;2(8):reviews1021.1-reviews1021.4. PMC138953, Figure 1
Possible Homo sapiens genes, matched automatically to the figure's text: PPOX

Caption: The pathway of chlorophyll biosynthesis. Solid arrows represent single steps; dashed arrows represent multiple steps; open arrows represent catalysis by an enzyme. Abbreviations: protogen IX, protoporphyrinogen IX; proto IX, protoporphyrin IX; MgProto, Mg-protoporphyrin IX; MgProtoME, Mg-protoporphyrin monomethyl ester; PPO, protoporphyrinogen IX oxidase.
